MNXR178544: 4'-methoxy, 6,7-dihydroxyisoflavone 6-O-methyltransferase

Reaction: afrormosin (MNXM10606) + S-adenosyl-L-homocysteine (MNXM1102167) = S-adenosyl-L-methionine (MNXM1363767) + 4'-methoxy, 6,7-dihydroxyisoflavone (MNXM484618)
Not balanced or not checked.
EC numbers: 2.1.1.-

The same reaction in each source database:
- ModelSEED rxn28824 (4'-methoxy, 6,7-dihydroxyisoflavone 6-O-methyltransferase; RXN2GG-5233.c): S-Adenosyl-L-methionine + 4'-methoxy, 6,7-dihydroxyisoflavone = S-Adenosyl-homocysteine + 4 H+ + Afrormosin
